Integrin alphaM-beta2 complex
Organism: Mus musculus
Complex Portal accession: CPX-3129
Also called: CR3; CD11b/CD18; Complement receptor 3; alphambeta2 integrin complex; alpha-M/beta-2 integrin complex; Integrin MAC-1
Assembly: Heterodimer

Cell adhesion, bi-directional signaling receptor which functions as a link between the extra-cellular matrix and the cytoskeleton. Receptor for iC3b fragment of the third complement component, in which it probably recognizes the R-G-D peptide in C3b, for fibrinogen, factor X and ICAM1. It recognizes the P1 and P2 peptides of fibrinogen gamma chain.

Properties: Heterodimer of an alpha and a beta subunit. The alpha subunit is composed of an heavy and a light chain linked by a disulfide bond. The ligand-binding site forms in a region at the intersection of the integrin alpha-chain beta-propeller and the betaI domain, with the alpha chain being central in determining ligand specificity. Expressed on the surface of polymorphonuclear leukocytes (mainy neutrophils).

Gene Ontology: alphaM-beta2 integrin complex (GO:0034688); transmembrane signaling receptor activity (GO:0004888); integrin-mediated signaling pathway (GO:0007229); cell-matrix adhesion (GO:0007160)

Components:
- Itgam (Integrin alpha-M, UniProt P05555), 1 copy
- Itgb2 (Integrin beta-2, UniProt P11835), 1 copy

Ligands: Complement C3b
Evidence: physical interaction evidence used in manual assertion (ECO:0000353); intact:EBI-3649234
References: PMID 19693543, PMID 12297042